Lipoprotein biosynthesis (signal peptide cleavage) in Blochmanniella pennsylvanica (strain BPEN)

Class: Protein modification

Member: Lipoprotein signal peptidase, gene lspA (BPEN_123), UniProt Q493S2, EC 3.4.23.36
  Release of signal peptides from bacterial membrane prolipoproteins. Hydrolyzes -Xaa-Yaa-Zaa-|-(S,diacylglyceryl)Cys-, in which Xaa is hydrophobic (preferably Leu), and Yaa (Ala or Ser) and Zaa (Gly or Ala) have small, neutral side chains.
  Location: Cell inner membrane; Multi-pass membrane protein
  Evidence for the pathway: by sequence model
